# Sodium iodide symporter (UniProt B6ZBT4, BMDBP02002)

Organism: Bos taurus
Type: enzyme

## Associated metabolites
Sodium; Iodide